MNXR157848: Betaine transport sodium symport

Reaction: Na(+) (MNXM27) [side 1] + glycine betaine (MNXM289) [side 1] = Na(+) (MNXM27) [side 2] + glycine betaine (MNXM289) [side 2]
Mass and charge balanced. Transport between compartments.

The same reaction in each source database:
- BiGG GLYBti4pp (Betaine transport sodium symport): Glycine betaine [cytosol] + Sodium [cytosol] = Glycine betaine [periplasm] + Sodium [periplasm]
- Rhea 72115: glycine betaine(out) + Na(+)(out) = glycine betaine(in) + Na(+)(in)
- SABIO-RK 14849#1 (14849): Na+ [inside] + Betaine [inside] <=> Na+ [outside] + Betaine [outside]
